Glucagon signaling in metabolic regulation

Organism: Homo sapiens
Source: Reactome R-HSA-163359; GO: cellular response to glucagon stimulus (GO:0071377)

Part of: Integration of energy metabolism
Sub-pathways:
- PKA activation in glucagon signalling

Glucagon and insulin are peptide hormones released from the pancreas into the blood, that normally act in complementary fashion to stabilize blood glucose concentration. When blood glucose levels rise, insulin release stimulates glucose uptake from the blood, glucose breakdown (glycolysis), and glucose storage as glycogen. When blood glucose levels fall, glucagon release stimulates glycogen breakdown and de novo glucose synthesis (gluconeogenesis), while inhibiting glycolysis and glycogen synthesis.
At a molecular level, the binding of glucagon to the extracellular face of its receptor causes conformational changes in the receptor that allow the dissociation and activation of subunits Gs and Gq. The activation of Gq leads to the activation of phospholipase C, production of inositol 1,4,5-triphosphate, and subsequent release of intracellular calcium. The activation of Gs leads to activation of adenylate cyclase, an increase in intracellular cAMP levels, and activation of protein kinase A (PKA). Active PKA phosphorylates key enzymes of glycogenolysis, glycogenesis, gluconeogenesis, and glycolysis, modifying their activities. These signal transduction events, and some of their downstream consequences, are illustrated below (adapted from Jiang and Zhang, 2003).
References, PMID: 12626323

Steps, following the curated links (steps without a link are placed after those that make their inputs):

(1) Glucagon binds to Glucagon receptor
Glucagon (Thomsen J et al, 1972) is an important peptide hormone produced by the pancreas. It is released when the glucose level in the blood is low (hypoglycemia), causing the liver to convert stored glycogen into glucose and release it into the bloodstream. The action of glucagon is thus opposite to that of insulin. Glucagon, together with glucagon-like peptide 1 (GLP-1) and glucagon-like peptide 2 (GLP-2), are peptide hormones encoded by a single common prohormone precursor, proglucagon.The glucagon receptor (Lok S et al. 1994) plays a central role in regulating the level of blood glucose by controlling the rate of hepatic glucose production and insulin secretion. The activity of this receptor is mediated by coupling to Gs and q, which stimulate adenylyl cyclase and a phosphatidylinositol-calcium second messenger system respectively.
Equation: GCGR [plasma membrane] + GCG(53-81) [extracellular region] -> Glucagon:GCGR [plasma membrane]
Enzyme or catalyst: GCGR [plasma membrane], glucagon receptor activity
Where:
  Glucagon:GCGR = complex of GCGR, GCG(53-81)
References, PMID: 8144028, 15464082, 11946536, 2826231
Followed by: step 2
Leads on, in another pathway, to: ADORA2B:Ade-Rib binds heterometric G-protein Gs (in ADORA2B mediated anti-inflammatory cytokines production); Liganded Gq-activating GPCRs bind inactive heterotrimeric Gq (in G alpha (q) signalling events); Liganded Gs-activating GPCRs bind inactive heterotrimeric Gs (in G alpha (s) signalling events)

(2) Glucagon:GCGR mediates GTP-GDP exchange
The G(s)alpha G-beta G-gamma complex bound to glucagon, in the plasma membrane, releases a molecule of bound GDP, binds a molecule of GTP, and dissociates to yield a G(s)alpha:GTP complex and a G-beta:G-gamma dimer (Siu et al. 2013).
Equation: GTP [cytosol] + G-protein with G(s) alpha:GDP [plasma membrane] -> Gs:GTP [plasma membrane] + G-beta:G-gamma dimer [plasma membrane] + GDP [cytosol]
Enzyme or catalyst: Glucagon:GCGR [plasma membrane], guanyl-nucleotide exchange factor activity (active unit: GCGR)
Where:
  G-protein with G(s) alpha:GDP = complex of G alpha (s):GDP, G-beta:G-gamma dimer
  G alpha (s):GDP = complex of GNAS, GDP
  GNAS = any of GNAS2, GNAS1
  G-beta:G-gamma dimer = complex of GNB1,GNB2,GNB3,GNB4, G-gamma subunit
  GNB1,GNB2,GNB3,GNB4 = any of GNB1, GNB2, GNB3, GNB4
  G-gamma subunit = any of GNG2, GNG3, GNG4, GNG5, GNG7, GNG8, GNG10, GNG11, GNG12, GNG13
  Gs:GTP = complex of GTP, GNAS
References, PMID: 23863937
Followed by: step 4

(3) G(s):GTP activates Adenylyl cyclase
By analogy with adenylyl cyclases I and II, adenylyl cyclase VIII is activated by G(s) alpha:GTP by protein-protein interaction between G(s) alpha and the C2 region of adenylyl cyclase VIII, forming a complex. Adenylyl cyclase VIII is present in beta cells of rat and is activated by both G(s) alpha:GTP and calcium:calmodulin, thus integrating signals from both GLP-1 via G(s) alpha and glucose via calcium. Human beta cells contain adenylyl cyclases V and VI, which are also activated by G(s) alpha:GTP, and may contain additional adenylyl cyclases.
Equation: Gs:GTP + Adenylyl cyclase -> ADCY5,6,8:G-alpha(s):GTP
Location: plasma membrane
Enzyme or catalyst: Gs:GTP, adenylate cyclase activator activity (active unit: GNAS)
Where:
  Adenylyl cyclase = any of ADCY6, ADCY5, ADCY8
  ADCY5,6,8:G-alpha(s):GTP = complex of Gs:GTP, Adenylyl cyclase
References, PMID: 9417641, 17900700, 9920805, 17306374, 15569269, 13680124
Follows, from another pathway: Heterotrimeric G(s) complex dissociates (in Vasopressin regulates renal water homeostasis via Aquaporins)
Leads on, in another pathway, to: ATP => 3',5'-cyclic AMP + diphosphate (in Glucagon-like Peptide-1 (GLP1) regulates insulin secretion)

(4) G alpha (s) activates adenylate cyclase
G(s)-alpha:GTP binds to inactive adenylate cyclase, causing a conformational transition in adenylate cyclase exposing the catalytic site and activating it.
Equation: Gs:GTP + Adenylate cyclase (Mg2+ cofactor) -> Gs-activated adenylate cyclase
Location: plasma membrane
Enzyme or catalyst: Gs:GTP, adenylate cyclase activator activity (active unit: GNAS)
Where:
  Adenylate cyclase (Mg2+ cofactor) = complex of 2 Mg2+, Adenylate cyclase
  Adenylate cyclase = any of ADCY2, ADCY3, ADCY4, ADCY6, ADCY7, ADCY9, ADCY1, ADCY5, ADCY8
  Gs-activated adenylate cyclase = complex of Gs:GTP, Adenylate cyclase (Mg2+ cofactor)
References, PMID: 9417641, 12058044
Follows, from another pathway: Dissociation of the Prostacyclin receptor:Gs complex (in Prostacyclin signalling through prostacyclin receptor); Heterotrimeric G(s) complex dissociates (in Vasopressin regulates renal water homeostasis via Aquaporins); ADORA2B:Ade-Rib:GsGTP dissociates (in ADORA2B mediated anti-inflammatory cytokines production); ADM:CALCRL:RAMP2:G-alpha(s):GTP:G-beta:G-gamma dissociates (in High laminar flow shear stress activates signaling by PIEZO1 and PECAM1:CDH5:KDR in endothelial cells); The Ligand:GPCR:Gs complex dissociates (in G alpha (s) signalling events)
Leads on, in another pathway, to: ATP => 3',5'-cyclic AMP + diphosphate (in Vasopressin regulates renal water homeostasis via Aquaporins); Adenylate cyclase converts ATP to 3',5'-cyclic AMP (cAMP) and pyrophosphate (in ADORA2B mediated anti-inflammatory cytokines production)

Participating genes (sub-pathways included) (33): ADCY1, ADCY2, ADCY3, ADCY4, ADCY5, ADCY6, ADCY7, ADCY8, ADCY9, GCG, GCGR, GNAS, GNB1, GNB2, GNB3, GNB4, GNG10, GNG11, GNG12, GNG13, GNG2, GNG3, GNG4, GNG5, GNG7, GNG8, PRKACA, PRKACB, PRKACG, PRKAR1A, PRKAR1B, PRKAR2A, PRKAR2B